Schizont

Organism: Plasmodium falciparum 3D7
Source: Malaria Parasite Metabolic Pathways (MPMP)

Category: Morphology and Pathology > Morphological development of blood forms

Proteins in the map:
- PF3D7_1021800: schizont egress antigen-1
